CEP170B (Homo sapiens): relations recorded in Comparative Toxicogenomics Database
Gene-to-gene relations here were derived automatically, often by joining two papers through a shared chemical. They need not mean that one gene acts on the other.

CEP170B has its expression controlled by INS [PMID 28628672].
CEP170B is affected by 2,2',4,4'-Tetrabromodiphenyl ether [PMID 32653021]; 3-isobutyl-1-methyl-7H-xanthine [PMID 28628672]; FR900359 [PMID 37730182]; aflatoxin B1 [PMID 22100608]; benzo[a]pyrene [PMID 27901495, 30157460, 32234424, 32717239]; bis(2-ethylhexyl) phthalate [PMID 31163220]; bisphenol A [PMID 28628672]; bisphenol F [PMID 28628672, 31601247]; butanal [PMID 26079696]; caffeine [PMID 35688186]; cisplatin [PMID 27392435]; copper(II) sulfate [PMID 19549813]; coumarin [PMID 35688186]; cyclosporin A [PMID 20106945, 25562108]; dexamethasone [PMID 28628672]; dicrotophos [PMID 28302478]; fulvestrant [PMID 31601247]; hexadecanoic acid [PMID 28073184]; indometacin [PMID 28628672]; levonorgestrel [PMID 19074003]; paracetamol [PMID 22230336, 29067470, 33387578]; quercetin [PMID 21632981]; sodium arsenite [PMID 34032870]; sunitinib [PMID 31533062]; tert-butyl hydroperoxide [PMID 15336504].
CEP170B is affected by testosterone undecanoate [PMID 19074003]; valproic acid [PMID 25979313, 29154799].